OptFlux repository model AraGEM: Cysteine drain
Organism: Arabidopsis thaliana
1 reaction.

1. Bc13
   L-Cysteinyl-tRNA(Cys)_c [cytosol] -> L-Cysteine_biomass [biomass] + tRNA(Cys)_c [cytosol]